Organism: Homo sapiens

Regulation collected from pathway and interaction resources:
1. GRP (Gastrin-releasing peptide) activates [this gene product] [CellChatDB, CellPhoneDB, CellTalkDB, Fantom5, Guide2Pharma, HINT, HPMR, HPRD, ICELLNET, KEGG, Ramilowski2015, SIGNOR, STRING, Wang, connectomeDB2020, iTALK, scConnect; PMID 10454496, 1720612, 19463875, 7838118, 21729729, 36724251, 17251915]
2. NMB (Neuromedin-B) activates [this gene product] [CellPhoneDB, CellTalkDB, Fantom5, Guide2Pharma, HPMR, ICELLNET, Ramilowski2015, Wang, connectomeDB2020, iTALK, scConnect; PMID 10454496, 1720612, 19463875, 21729729, 7838118, 1655761]
3. AR (Androgen receptor) regulates transcription of [this gene product] [HTRIdb; PMID 20610535]
4. CREB1 (Cyclic AMP-responsive element-binding protein 1) induces transcription of [this gene product] [GEREDB, TRRUST, DoRothEA confidence D; PMID 18483184]
5. ETS1 (Protein C-ets-1) induces transcription of [this gene product] [ExTRI, NTNU.Curated, RegNetwork, TRED, TRRUST, DoRothEA confidence A; PMID 15300220]

Intercellular roles and location: cell surface, extracellular, plasma membrane, plasma membrane transmembrane, receptor, transmembrane

Target: GRPR
Identifier: P30550
Protein name: Gastrin-releasing peptide receptor